Reaction: 1-14:0-2-lysophosphatidylcholine + H2O = sn-glycerol 3-phosphocholine + tetradecanoate
Not balanced or not checked.
Compounds:
- 1-14:0-2-lysophosphatidylcholine (MNXM1091648; biggM:1agpc140)
- H2O (WATER; mnx:WATER), H2O, charge 0, SMILES [H]O[H]
- sn-glycerol 3-phosphocholine (MNXM1369256; chebi:16870), C8H20NO6P, charge 0, SMILES C[N+](C)(C)CCOP(=O)([O-])OC[C@H](O)CO
- tetradecanoate (MNXM314; chebi:30807), C14H27O2, charge -1, SMILES CCCCCCCCCCCCCC(=O)[O-]

The same reaction in each source database:
- BiGG: Sn-Glycero-3-phosphocholine + H+ + Tetradecanoate (n-C14:0) = H2O H2O + 1-14:0-2-lysophosphatidylcholine

Names: Lysophosphatidylcholine hydrolase (14:0)

Source identifiers: BiGG LPCH140_sn1_c
MetaNetX MNXR159341
